Possible Homo sapiens genes, matched automatically to the figure's text: AKT1, ATM, EGFR, MTOR, ATR, TELO2, TTI1, RUVBL1, PIK3CA
Possible Mus musculus genes, matched automatically to the figure's text: Akt1, Atm, Egfr, Mtor, Atr, Telo2, Tti1, Ruvbl1, Pik3ca

Caption: A. The PPI network established by the STRING database. TELO2 is controlling hub; and B. The IPA predicted the mTOR-regulated AKT1, EGFR, and PIK3CA signaling pathways transcriptionally regulated through TELO2.
Paper: Overexpression of TELO2 decreases survival in human high-grade gliomas. Shao-Wei Feng, et al. Oncotarget. 2016 Jul 19;7(29):46056-46066. PMC5216781, F4
Pathway figure: Overexpression of TELO2 decreases survival in human high-grade gliomas
